Regulon: ScrR regulon
Species: Clostridium beijerincki NCIMB 8052
Database: RegPrecise 3
Biological process: Sucrose utilization
Effector: Sucrose-6-phosphate
Regulator family: LacI
Regulator locus tag: Cbei_5011
Regulog: ScrR - Clostridia-1
Regulator type: Transcription factor
Regulation mode: repressor
Size: 4 genes in 1 operons
Method: comparative genomics reconstruction; positions are relative to the first gene's start codon

Regulated operons:
- scrA-scrR-scrB-scrK. Site: ATATGGAACTGGTATCATAT at -68 (score 6.7). Genes: scrA (Cbei_5012): Sucrose specific PTS system, IIABC component (EC 2.7.1.69); scrR (Cbei_5011): Sucrose utilization transcriptional regulator ScrR, LacI family; scrB (Cbei_5010): Sucrose-6-phosphate hydrolase (EC 3.2.1.26); scrK (Cbei_5009): Fructokinase (EC 2.7.1.4).
